3alpha-hydroxy-5beta-pregnane-20-one:NAD+ oxidoreductase (B-specific)
KEGG reaction R04845

Equation:
Pregnanolone + NAD+ <=> 5beta-Pregnane-3,20-dione + NADH + H+

Compounds:
  NAD+ (C00003, C21H28N7O14P2)
  NADH (C00004, C21H29N7O14P2)
  H+ (C00080, H)
  5beta-Pregnane-3,20-dione (C05479, C21H32O2)
  Pregnanolone (C05480, C21H34O2)

Substrate-product pairs:
  NAD+ / NADH (RC00001)
  5beta-Pregnane-3,20-dione / Pregnanolone (RC00144)

Pathways:
  Steroid hormone biosynthesis (map00140)
  Metabolic pathways (map01100)

Enzymes:
  3alpha-hydroxysteroid 3-dehydrogenase (Si-specific) (EC 1.1.1.50)

Orthologs:
  3alpha-hydroxysteroid 3-dehydrogenase / chlordecone reductase (AKR1C4, K00037): human AKR1C4
